# UACA
Organism: Homo sapiens
Identifier: Q9BZF9
Protein name: Uveal autoantigen with coiled-coil domains and ankyrin repeats

Regulation collected from pathway and interaction resources:
1. MAP3K3 (Mitogen-activated protein kinase kinase kinase 3) acts on UACA [PhosphoPoint, SPIKE; PMID 14743216, 17145710]
2. AR (Androgen receptor) regulates transcription of UACA [HTRIdb; PMID 20610535]
3. FOXP3 (Forkhead box protein P3) regulates transcription of UACA [HTRIdb; PMID 20554955]

Intercellular roles and location: ecm, extracellular, intracellular